MNXR145723: Benzoate 1 2 dioxygenase

Reaction: NADH (MNXM10) + 3-methylbenzoate (MNXM4661) + O2 (MNXM735438) = 1,2-Dihydroxy-3-methylcyclohexa-3,5-dienecarboxylate (MNXM741422) + NAD(+) (MNXM8)
Not balanced or not checked.
Compounds:
- NADH (MNXM10; chebi:57945), C21H27N7O14P2, charge -2, SMILES NC(=O)C1=CN([C@@H]2O[C@H](COP(=O)([O-])OP(=O)([O-])OC[C@H]3O[C@@H](N4C=NC5=C4N=CN=C5N)[C@H](O)[C@@H]3O)[C@@H](O)[C@H]2O)C=CC1
- 3-methylbenzoate (MNXM4661; chebi:28795), C8H7O2, charge -1, SMILES CC1=CC(C(=O)[O-])=CC=C1
- O2 (MNXM735438; chebi:15379), O2, charge 0, SMILES O=O
- 1,2-Dihydroxy-3-methylcyclohexa-3,5-dienecarboxylate (MNXM741422; biggM:dh3mchc)
- NAD(+) (MNXM8; chebi:57540), C21H26N7O14P2, charge -1, SMILES NC(=O)C1=CC=C[N+]([C@@H]2O[C@H](COP(=O)([O-])OP(=O)([O-])OC[C@H]3O[C@@H](N4C=NC5=C4N=CN=C5N)[C@H](O)[C@@H]3O)[C@@H](O)[C@H]2O)=C1
EC numbers: 1.14.12.-; 1.14.12.10 (benzoate 1,2-dioxygenase)

The same reaction in each source database:
- BiGG MTOLDOX (Benzoate 1 2 dioxygenase): Nicotinamide adenine dinucleotide + 1,2-Dihydroxy-3-methylcyclohexa-3,5-dienecarboxylate = H+ + Nicotinamide adenine dinucleotide - reduced + O2 O2 + M-toluate
